# C1y-C5x:*-*:C1y+C2y+O1a-C1y+C2y+O5x
KEGG reaction class RC01528 (atom-type changes at the reaction centre, the different atoms and the matched atoms)

Substrate-product pairs
* 5-Oxoavermectin ''2b'' aglycone / Avermectin B2b aglycone
* 5-Oxoavermectin ''1b'' aglycone / Avermectin B1b aglycone
* 5-Oxoavermectin ''2a'' aglycone / Avermectin B2a aglycone
* 5-Oxoavermectin ''1a'' aglycone / Avermectin B1a aglycone
* 4-Ketomyxol / 4-Hydroxymyxol

Reactions
* 5-Oxoavermectin ''2a'' aglycone + NADPH + H+ <=> Avermectin B2a aglycone + NADP+ (R06472)
* 5-Oxoavermectin ''1a'' aglycone + NADPH + H+ <=> Avermectin B1a aglycone + NADP+ (R06473)
* 5-Oxoavermectin ''2b'' aglycone + NADPH + H+ <=> Avermectin B2b aglycone + NADP+ (R06474)
* 5-Oxoavermectin ''1b'' aglycone + NADPH + H+ <=> Avermectin B1b aglycone + NADP+ (R06475)
* 4-Ketomyxol <=> 4-Hydroxymyxol (R07551)

Pathways
* Metabolic pathways (rn01100)
* Biosynthesis of secondary metabolites (rn01110)

Orthologs
* C-5 ketoreductase (K14373)
